Source: MiMeDB, the Microbial Metabolites Database

Reactions (main precursor => main product):
trichloroethene => Tetrachloroethylene; enzyme: Tetrachloroethene reductive dehalogenase; found in 5 microbes, among them Sulfurospirillum multivorans, Desulfitobacterium hafniense, Dehalobacter restrictus; source RHEA
Tetrachloroethylene => trichloroethene; enzyme: Tetrachloroethene reductive dehalogenase; found in 5 microbes, among them Sulfurospirillum multivorans, Desulfitobacterium hafniense, Dehalobacter restrictus; source RHEA
trichloroethene => (Z)-1,2-dichloroethene; enzyme: Tetrachloroethene reductive dehalogenase; found in 6 microbes, among them Sulfurospirillum multivorans, Dehalococcoides mccartyi, Desulfitobacterium hafniense, Dehalobacter restrictus; source RHEA
(Z)-1,2-dichloroethene => chloroethene; enzyme: Trichloroethene reductive dehalogenase; found in 2 microbes, among them Dehalococcoides mccartyi, VS; source RHEA
1,1-Dichloroethylene => chloroethene; enzyme: Trichloroethene reductive dehalogenase; found in 2 microbes, among them Dehalococcoides mccartyi, VS; source RHEA
chloroethene => ethene; enzyme: Chloroethene reductive dehalogenase; found in 1 microbe, among them VS; source RHEA

Reaction type: Dehalogenation